Reaction: PMF (MNXM01) [side 1] + cytidine 2'-phosphate (MNXM726773) [side 1] = PMF (MNXM01) [side 2] + cytidine 2'-phosphate (MNXM726773) [side 2]
Mass and charge balanced. Transport between compartments.
Compounds:
- PMF (MNXM01; mnx:PMF), H, charge 1, SMILES [H+]
- cytidine 2'-phosphate (MNXM726773; chebi:77766), C9H12N3O8P, charge -2, SMILES NC1=NC(=O)N([C@@H]2O[C@H](CO)[C@@H](O)[C@H]2OP(=O)([O-])[O-])C=C1

The same reaction in each source database:
- ModelSEED: H+ [outside] + 2'-Cytidylic acid [outside] = H+ [inside] + 2'-Cytidylic acid [inside]

Names: Cytidine- 2'- Monophosphate transport in via proton symport

Source identifiers: ModelSEED rxn05724
MetaNetX MNXR135010
